Organism: Pseudomonas aeruginosa PAO1
Location: Cytoplasmic
Specific function: tryptophan 2,3-dioxygenase activity

Protein: L-Tryptophan:oxygen 2,3-oxidoreductase (decyclizing) KynA (kynA, PA2579)